Porphyrin metabolism (part 1 of 2)
KEGG reference pathway map00860
Class: Metabolism > Metabolism of cofactors and vitamins

Porphyrins are a group of chemical compounds with the backbone ring structure consisting of four linked pyrrole units. Metal complexes of porphyrins, as well as those of corrinoids with the one-carbon shorter ring structure, play important biological roles. They include iron-containing heme, magnesium-containing chlorophyll, nickel-containing coenzyme F430 and cobalt-containing cobamide (such as vitamin B12 coenzyme) as shown in this map.

Cobalamin biosynthesis, anaerobic, uroporphyrinogen III => sirohydrochlorin => cobyrinate a,c-diamide (module M00924):
(1) Uroporphyrinogen III => Precorrin 2. Reaction R03194: 2 S-Adenosyl-L-methionine + Uroporphyrinogen III <=> 2 S-Adenosyl-L-homocysteine + Precorrin 2 [EC 2.1.1.107]. Catalysed by uroporphyrin-III C-methyltransferase (MET1, K00589); uroporphyrin-III C-methyltransferase / precorrin-2 dehydrogenase / sirohydrochlorin ferrochelatase (cysG, K02302); uroporphyrin-III C-methyltransferase (cobA, K02303); uroporphyrin-III C-methyltransferase (hemX, K02496); uroporphyrinogen III methyltransferase / synthase (cobA-hemD, K13542); uroporphyrinogen III methyltransferase / synthase (hemDX, K13543). Genes: budding yeast MET1; Arabidopsis UPM1; E. coli cysG, hemX.
(2) Precorrin 2 => Sirohydrochlorin. Reaction R03947: Precorrin 2 + NAD+ <=> Sirohydrochlorin + NADH + H+ [EC 1.3.1.76]. Catalysed by uroporphyrin-III C-methyltransferase / precorrin-2 dehydrogenase / sirohydrochlorin ferrochelatase (cysG, K02302); precorrin-2 dehydrogenase / sirohydrochlorin ferrochelatase (MET8, K02304); precorrin-2 dehydrogenase (sirC, K24866). Genes: budding yeast MET8; E. coli cysG.
(3) Sirohydrochlorin => Cobalt-sirohydrochlorin. Reaction R05807: Sirohydrochlorin + Cobalt ion <=> Cobalt-sirohydrochlorin + 2 H+ [EC 4.99.1.3]. Catalysed by sirohydrochlorin cobaltochelatase (cbiK, K02190); sirohydrochlorin cobaltochelatase (cbiX, K03795); sirohydrochlorin cobalto/nickelchelatase (cfbA, K22011).
(4) Cobalt-sirohydrochlorin => Cobalt-factor III. Reaction R05808: Cobalt-sirohydrochlorin + S-Adenosyl-L-methionine <=> Cobalt-factor III + S-Adenosyl-L-homocysteine [EC 2.1.1.151]. Catalysed by precorrin-2/cobalt-factor-2 C20-methyltransferase (cobI-cbiL, K03394); precorrin-2 C20-methyltransferase / precorrin-3B C17-methyltransferase (cobIJ, K13540).
(5) Cobalt-factor III => Cobalt-precorrin 4. Reaction R11580: S-Adenosyl-L-methionine + Cobalt-factor III + Reduced acceptor <=> S-Adenosyl-L-homocysteine + Cobalt-precorrin 4 + Acceptor [EC 2.1.1.272]. Catalysed by precorrin-3B C17-methyltransferase / cobalt-factor III methyltransferase (cobJ, cbiH, K05934); cobalt-precorrin 5A hydrolase / cobalt-factor III methyltransferase / precorrin-3B C17-methyltransferase (cbiGH-cobJ, K13541); cobalt-factor III methyltransferase (cbiH60, K21479).
(6) Cobalt-precorrin 4 => Cobalt-precorrin 5A. Reaction R05810: Cobalt-precorrin 4 + S-Adenosyl-L-methionine <=> Cobalt-precorrin 5A + S-Adenosyl-L-homocysteine [EC 2.1.1.271]. Catalysed by precorrin-4/cobalt-precorrin-4 C11-methyltransferase (cobM, cbiF, K05936).
(7) Cobalt-precorrin 5A => Cobalt-precorrin 5B. Reaction R07772: Cobalt-precorrin 5A + H2O <=> Cobalt-precorrin 5B + Acetaldehyde [EC 3.7.1.12]. Catalysed by cobalt-precorrin 5A hydrolase (cbiG, K02189); cobalt-precorrin 5A hydrolase / cobalt-factor III methyltransferase / precorrin-3B C17-methyltransferase (cbiGH-cobJ, K13541).
(8) Cobalt-precorrin 5B => Cobalt-precorrin 6. Reaction R07773: Cobalt-precorrin 5B + S-Adenosyl-L-methionine <=> Cobalt-precorrin 6 + S-Adenosyl-L-homocysteine [EC 2.1.1.195]. Catalysed by cobalt-precorrin-5B (C1)-methyltransferase (cbiD, K02188).
(9) Cobalt-precorrin 6 => Cobalt-dihydro-precorrin 6. Reaction R05812: Cobalt-precorrin 6 + NADH + H+ <=> Cobalt-dihydro-precorrin 6 + NAD+ [EC 1.3.1.106]. Catalysed by precorrin-6A/cobalt-precorrin-6A reductase (cobK-cbiJ, K05895).
(10) Cobalt-dihydro-precorrin 6 => Cobalt-precorrin 7. Reaction R07774: Cobalt-dihydro-precorrin 6 + S-Adenosyl-L-methionine <=> Cobalt-precorrin 7 + S-Adenosyl-L-homocysteine + CO2 [EC 2.1.1.196]. Catalysed by precorrin-6B C5,15-methyltransferase / cobalt-precorrin-6B C5,C15-methyltransferase (cobL-cbiET, K00595); cobalt-precorrin-6B (C15)-methyltransferase (cbiT, K02191).
(11) Cobalt-precorrin 7 => Cobalt-precorrin 8. Reaction R07775: Cobalt-precorrin 7 + S-Adenosyl-L-methionine <=> Cobalt-precorrin 8 + S-Adenosyl-L-homocysteine [EC 2.1.1.289]. Catalysed by precorrin-6B C5,15-methyltransferase / cobalt-precorrin-6B C5,C15-methyltransferase (cobL-cbiET, K00595); cobalt-precorrin-7 (C5)-methyltransferase (cbiE, K03399).
(12) Reaction R05814: Cobalt-precorrin 8 <=> Cobyrinate [EC 5.4.99.60]. Catalysed by precorrin-8X/cobalt-precorrin-8 methylmutase (cobH-cbiC, K06042).
(13) Cobyrinate => Cob(II)yrinate a,c diamide. Reaction R05815: Cobyrinate + 2 L-Glutamine + 2 ATP + 2 H2O <=> Cob(II)yrinate a,c diamide + 2 L-Glutamate + 2 ADP + 2 Orthophosphate [EC 6.3.5.11]. Catalysed by cobyrinic acid a,c-diamide synthase (cobB-cbiA, K02224).

Cobalamin biosynthesis, aerobic, uroporphyrinogen III => precorrin 2 => cobyrinate a,c-diamide (module M00925):
(1) Uroporphyrinogen III => Precorrin 2. Reaction R03194 (MET1, cysG, cobA, hemX, cobA-hemD, hemDX), as in step 1 of module M00924.
(2) Precorrin 2 => Precorrin 3A. Reaction R03948: S-Adenosyl-L-methionine + Precorrin 2 <=> S-Adenosyl-L-homocysteine + Precorrin 3A + H+ [EC 2.1.1.130]. Catalysed by precorrin-2/cobalt-factor-2 C20-methyltransferase (cobI-cbiL, K03394); precorrin-2 C20-methyltransferase / precorrin-3B C17-methyltransferase (cobIJ, K13540).
(3) Precorrin 3A => Precorrin 3B. Reaction R05217: Precorrin 3A + Oxygen + NADH + H+ <=> Precorrin 3B + NAD+ + H2O [EC 1.14.13.83]. Catalysed by precorrin-3B synthase (cobG, K02229).
(4) Precorrin 3B => Precorrin 4. Reaction R05180: S-Adenosyl-L-methionine + Precorrin 3B <=> S-Adenosyl-L-homocysteine + Precorrin 4 [EC 2.1.1.131]. Catalysed by precorrin-3B C17-methyltransferase / cobalt-factor III methyltransferase (cobJ, cbiH, K05934); precorrin-2 C20-methyltransferase / precorrin-3B C17-methyltransferase (cobIJ, K13540); cobalt-precorrin 5A hydrolase / cobalt-factor III methyltransferase / precorrin-3B C17-methyltransferase (cbiGH-cobJ, K13541).
(5) Precorrin 4 => Precorrin 5. Reaction R05181: S-Adenosyl-L-methionine + Precorrin 4 <=> S-Adenosyl-L-homocysteine + Precorrin 5 [EC 2.1.1.133]. Catalysed by precorrin-4/cobalt-precorrin-4 C11-methyltransferase (cobM, cbiF, K05936).
(6) Precorrin 5 => Precorrin 6X. Reaction R05219: Precorrin 6X + Acetate + S-Adenosyl-L-homocysteine <=> Precorrin 5 + S-Adenosyl-L-methionine + H2O [EC 2.1.1.152]. Catalysed by precorrin-6A synthase (cobF, K02228).
(7) Precorrin 6X => Precorrin 6Y. Reaction R05150: Precorrin 6Y + NADP+ <=> Precorrin 6X + NADPH + H+ [EC 1.3.1.54]. Catalysed by precorrin-6A/cobalt-precorrin-6A reductase (cobK-cbiJ, K05895).
(8) Precorrin 6Y => Precorrin 8X. Reaction R05149: 2 S-Adenosyl-L-methionine + Precorrin 6Y <=> 2 S-Adenosyl-L-homocysteine + Precorrin 8X + CO2 [EC 2.1.1.132]. Catalysed by precorrin-6B C5,15-methyltransferase / cobalt-precorrin-6B C5,C15-methyltransferase (cobL-cbiET, K00595).
(9) Reaction R05177: Precorrin 8X <=> Hydrogenobyrinate [EC 5.4.99.61]. Catalysed by precorrin-8X/cobalt-precorrin-8 methylmutase (cobH-cbiC, K06042).
(10) Hydrogenobyrinate => Hydrogenobyrinate a,c diamide. Reaction R05224: Hydrogenobyrinate + 2 L-Glutamine + 2 ATP + 2 H2O <=> Hydrogenobyrinate a,c diamide + 2 Orthophosphate + 2 L-Glutamate + 2 ADP [EC 6.3.5.9]. Catalysed by cobyrinic acid a,c-diamide synthase (cobB-cbiA, K02224).
(11) Hydrogenobyrinate a,c diamide => Cob(II)yrinate a,c diamide. Reaction R05227: Hydrogenobyrinate a,c diamide + Cobalt ion + ATP + H2O <=> Cob(II)yrinate a,c diamide + Orthophosphate + ADP + H+ [EC 6.6.1.2]. Catalysed by cobaltochelatase CobN (cobN, K02230); cobaltochelatase CobS (cobS, K09882); cobaltochelatase CobT (cobT, K09883).

Heme biosynthesis, plants and bacteria, glutamate => heme (module M00121):
(1) L-Glutamate => L-Glutamyl-tRNA(Glu). Reaction R05578: tRNA(Glu) + L-Glutamate + ATP <=> L-Glutamyl-tRNA(Glu) + Diphosphate + AMP [EC 6.1.1.17, 6.1.1.24]. Catalysed by glutamyl-tRNA synthetase (EARS, gltX, K01885); bifunctional glutamyl/prolyl-tRNA synthetase (EPRS, K14163). Genes: human EARS2, EPRS1; budding yeast GUS1, MSE1; Arabidopsis AT5G26710, ERS; E. coli gltX.
(2) L-Glutamyl-tRNA(Glu) => (S)-4-Amino-5-oxopentanoate. Reaction R04109: L-Glutamyl-tRNA(Glu) + NADPH + H+ <=> (S)-4-Amino-5-oxopentanoate + tRNA(Glu) + NADP+ [EC 1.2.1.70]. Catalysed by glutamyl-tRNA reductase (hemA, K02492). Genes: Arabidopsis HEMA2, HEMA1, HEMA3; E. coli hemA.
(3) (S)-4-Amino-5-oxopentanoate => 5-Aminolevulinate. Reaction R02272: 5-Aminolevulinate <=> (S)-4-Amino-5-oxopentanoate [EC 5.4.3.8]. Catalysed by glutamate-1-semialdehyde 2,1-aminomutase (hemL, K01845). Genes: Arabidopsis GSA2, GSA1; E. coli hemL.
(4) 5-Aminolevulinate => Porphobilinogen. Reaction R00036: 2 5-Aminolevulinate <=> Porphobilinogen + 2 H2O [EC 4.2.1.24]. Catalysed by porphobilinogen synthase (hemB, ALAD, K01698). Genes: human ALAD; budding yeast HEM2; Arabidopsis hemb2, HEMB1; E. coli hemB.
(5) Porphobilinogen => Hydroxymethylbilane. Reaction R00084: 4 Porphobilinogen + H2O <=> Hydroxymethylbilane + 4 Ammonia [EC 2.5.1.61]. Catalysed by hydroxymethylbilane synthase (hemC, HMBS, K01749). Genes: human HMBS; budding yeast HEM3; Arabidopsis HEMC; E. coli hemC.
(6) Hydroxymethylbilane => Uroporphyrinogen III. Reaction R03165: Hydroxymethylbilane <=> Uroporphyrinogen III + H2O [EC 4.2.1.75]. Catalysed by uroporphyrinogen-III synthase (hemD, UROS, K01719); uroporphyrinogen III methyltransferase / synthase (cobA-hemD, K13542); uroporphyrinogen III methyltransferase / synthase (hemDX, K13543). Genes: human UROS; budding yeast HEM4; Arabidopsis HEMD; E. coli hemD.
(7) Uroporphyrinogen III => Coproporphyrinogen III. Reaction R03197: Uroporphyrinogen III <=> Coproporphyrinogen III + 4 CO2 [EC 4.1.1.37]. Catalysed by uroporphyrinogen decarboxylase (hemE, UROD, K01599). Genes: human UROD; budding yeast HEM12; Arabidopsis HEME2, HEME1; E. coli hemE.
(8) Coproporphyrinogen III => Protoporphyrinogen IX. Reaction R03220: Coproporphyrinogen III + Oxygen <=> Protoporphyrinogen IX + 2 CO2 + 2 H2O [EC 1.3.3.3]. Catalysed by coproporphyrinogen III oxidase (CPOX, hemF, K00228). Genes: human CPOX; budding yeast HEM13; Arabidopsis LIN2, hemf2; E. coli hemF. Alternatively: Reaction R06895: Coproporphyrinogen III + 2 S-Adenosyl-L-methionine <=> Protoporphyrinogen IX + 2 CO2 + 2 L-Methionine + 2 5'-Deoxyadenosine [EC 1.3.98.3]. Catalysed by oxygen-independent coproporphyrinogen III oxidase (hemN, hemZ, K02495). Genes: E. coli hemN.
(9) Protoporphyrinogen IX => Protoporphyrin. Reaction R03222: Protoporphyrinogen IX + 3 Oxygen <=> Protoporphyrin + 3 Hydrogen peroxide [EC 1.3.3.4]. Catalysed by protoporphyrinogen/coproporphyrinogen III oxidase (PPOX, hemY, K00231). Genes: human PPOX; budding yeast HEM14; Arabidopsis PPOX, HEMG2. Alternatively: Reaction R09489: Protoporphyrinogen IX + 3 Quinone <=> Protoporphyrin + 3 Hydroquinone [EC 1.3.5.3]. Catalysed by menaquinone-dependent protoporphyrinogen oxidase (hemG, K00230). Genes: E. coli hemG. Alternatively: Reaction R12605: Protoporphyrinogen IX + 3 Acceptor <=> Protoporphyrin + 3 Reduced acceptor [EC 1.3.99.-]. Catalysed by protoporphyrinogen IX oxidase (hemJ, K08973).
(10) Protoporphyrin => Heme. Reaction R00310: Protoporphyrin + Fe2+ <=> Heme + 2 H+ [EC 4.98.1.1]. Catalysed by protoporphyrin/coproporphyrin ferrochelatase (hemH, FECH, K01772). Genes: human FECH; budding yeast HEM15; Arabidopsis FC2, FC1; E. coli hemH.

Cobalamin biosynthesis, cobyrinate a,c-diamide => cobalamin (module M00122):
(1) Cob(II)yrinate a,c diamide => Adenosyl cobyrinate a,c diamide. Reaction R12184: 2 ATP + 2 Cob(II)yrinate a,c diamide + [Reduced NADPH---hemoprotein reductase] <=> 2 Triphosphate + 2 Adenosyl cobyrinate a,c diamide + [Oxidized NADPH---hemoprotein reductase] [EC 2.5.1.17]. Catalysed by cob(I)alamin adenosyltransferase (MMAB, pduO, K00798); cob(I)alamin adenosyltransferase (cobA, btuR, K19221). Genes: human MMAB; E. coli btuR.
(2) Adenosyl cobyrinate a,c diamide => Adenosyl cobyrinate hexaamide. Reaction R05225: Adenosyl cobyrinate a,c diamide + 4 L-Glutamine + 4 ATP + 4 H2O <=> Adenosyl cobyrinate hexaamide + 4 L-Glutamate + 4 Orthophosphate + 4 ADP [EC 6.3.5.10]. Catalysed by adenosylcobyric acid synthase (cobQ, cbiP, K02232).
(3) Adenosyl cobyrinate hexaamide => Adenosyl cobinamide. Reaction R07302: ATP + Adenosyl cobyrinate hexaamide + (R)-1-Aminopropan-2-ol <=> ADP + Orthophosphate + Adenosyl cobinamide [EC 6.3.1.10]. Catalysed by cobalamin biosynthesis protein CobC (cobC1, cobC, K02225); adenosylcobinamide-phosphate synthase (cbiB, cobD, K02227).
(4) Adenosyl cobinamide => Adenosyl cobinamide phosphate. Reaction R05221: Adenosyl cobinamide + ATP <=> Adenosyl cobinamide phosphate + ADP [EC 2.7.1.156]. Catalysed by adenosylcobinamide kinase / adenosylcobinamide-phosphate guanylyltransferase (cobP, cobU, K02231). Genes: E. coli cobU. Alternatively: Reaction R06558: Adenosyl cobinamide + GTP <=> Adenosyl cobinamide phosphate + GDP [EC 2.7.1.156]. Catalysed by adenosylcobinamide kinase / adenosylcobinamide-phosphate guanylyltransferase (cobP, cobU, K02231). Genes: E. coli cobU.
* Alternative to steps 3-4: Adenosyl cobyrinate hexaamide => Adenosyl cobinamide phosphate. Reaction R06529: Adenosyl cobyrinate hexaamide + D-1-Aminopropan-2-ol O-phosphate + ATP <=> Adenosyl cobinamide phosphate + ADP + Orthophosphate [EC 6.3.1.10]. Catalysed by cobalamin biosynthesis protein CobC (cobC1, cobC, K02225); adenosylcobinamide-phosphate synthase (cbiB, cobD, K02227).
(5) Adenosyl cobinamide phosphate => Adenosine-GDP-cobinamide. Reaction R05222: Adenosyl cobinamide phosphate + GTP <=> Adenosine-GDP-cobinamide + Diphosphate [EC 2.7.7.62]. Catalysed by adenosylcobinamide kinase / adenosylcobinamide-phosphate guanylyltransferase (cobP, cobU, K02231); adenosylcobinamide-phosphate guanylyltransferase (cobY, K19712). Genes: E. coli cobU.
(6) New starting compound: Dimethylbenzimidazole => N1-(5-Phospho-alpha-D-ribosyl)-5,6-dimethylbenzimidazole. Reaction R04148: Nicotinate D-ribonucleotide + Dimethylbenzimidazole <=> Nicotinate + N1-(5-Phospho-alpha-D-ribosyl)-5,6-dimethylbenzimidazole + H+ [EC 2.4.2.21]. Catalysed by nicotinate-nucleotide--dimethylbenzimidazole phosphoribosyltransferase (cobU, cobT, K00768). Genes: E. coli cobT.
(7) N1-(5-Phospho-alpha-D-ribosyl)-5,6-dimethylbenzimidazole => alpha-Ribazole. Reaction R04594: N1-(5-Phospho-alpha-D-ribosyl)-5,6-dimethylbenzimidazole + H2O <=> alpha-Ribazole + Orthophosphate [EC 3.1.3.73]. Catalysed by alpha-ribazole phosphatase (cobC, phpB, K02226); ribonuclease H / adenosylcobalamin/alpha-ribazole phosphatase (rhnA-cobC, K22316). Genes: E. coli cobC.
(8) Adenosine-GDP-cobinamide + alpha-Ribazole => Cobamide coenzyme. Reaction R05223: Cobamide coenzyme + GMP <=> Adenosine-GDP-cobinamide + alpha-Ribazole [EC 2.7.8.26]. Catalysed by adenosylcobinamide-GDP ribazoletransferase (cobS, cobV, K02233). Genes: E. coli cobS.

Heme biosynthesis, bacteria, glutamyl-tRNA => coproporphyrin III => heme (module M00926):
(1) L-Glutamyl-tRNA(Glu) => (S)-4-Amino-5-oxopentanoate. Reaction R04109 (hemA), as in step 2 of module M00121.
(2) (S)-4-Amino-5-oxopentanoate => 5-Aminolevulinate. Reaction R02272 (hemL), as in step 3 of module M00121.
(3) 5-Aminolevulinate => Porphobilinogen. Reaction R00036 (hemB), as in step 4 of module M00121.
(4) Porphobilinogen => Hydroxymethylbilane. Reaction R00084 (hemC), as in step 5 of module M00121.
(5) Hydroxymethylbilane => Uroporphyrinogen III. Reaction R03165 (hemD, cobA-hemD, hemDX), as in step 6 of module M00121.
(6) Uroporphyrinogen III => Coproporphyrinogen III. Reaction R03197 (hemE), as in step 7 of module M00121.
(7) Coproporphyrinogen III => Coproporphyrin III. Reaction R04178: Coproporphyrinogen III + 3 Oxygen <=> Coproporphyrin III + 3 Hydrogen peroxide [EC 1.3.3.15]. Catalysed by protoporphyrinogen/coproporphyrinogen III oxidase (PPOX, hemY, K00231). Genes: human PPOX; budding yeast HEM14; Arabidopsis PPOX, HEMG2.
(8) Coproporphyrin III => Fe-coproporphyrin III. Reaction R11329: Fe-coproporphyrin III + 2 H+ <=> Coproporphyrin III + Fe2+ [EC 4.99.1.9]. Catalysed by protoporphyrin/coproporphyrin ferrochelatase (hemH, FECH, K01772). Genes: human FECH; budding yeast HEM15; Arabidopsis FC2, FC1; E. coli hemH.
(9) Fe-coproporphyrin III => Heme. Reaction R11522: Fe-coproporphyrin III + 2 Hydrogen peroxide <=> Heme + 2 CO2 + 4 H2O [EC 1.3.98.5]. Catalysed by hydrogen peroxide-dependent heme synthase (hemQ, K00435); hydrogen peroxide-dependent heme synthase (chdC, hemQ, K25033).

Heme biosynthesis, animals and fungi, glycine => heme (module M00868):
(1) Glycine => 5-Aminolevulinate. Reaction R00830: Succinyl-CoA + Glycine <=> 5-Aminolevulinate + CoA + CO2 [EC 2.3.1.37]. Catalysed by 5-aminolevulinate synthase (ALAS, K00643). Genes: human ALAS1, ALAS2; budding yeast HEM1.
(2) 5-Aminolevulinate => Porphobilinogen. Reaction R00036 (hemB), as in step 4 of module M00121.
(3) Porphobilinogen => Hydroxymethylbilane. Reaction R00084 (hemC), as in step 5 of module M00121.
(4) Hydroxymethylbilane => Uroporphyrinogen III. Reaction R03165 (hemD, cobA-hemD, hemDX), as in step 6 of module M00121.
(5) Uroporphyrinogen III => Coproporphyrinogen III. Reaction R03197 (hemE), as in step 7 of module M00121.
(6) Coproporphyrinogen III => Protoporphyrinogen IX. Reaction R03220 (CPOX), as in step 8 of module M00121.
(7) Protoporphyrinogen IX => Protoporphyrin. Reaction R03222 (PPOX), as in step 9 of module M00121.
(8) Protoporphyrin => Heme. Reaction R00310 (hemH), as in step 10 of module M00121.

Siroheme biosynthesis, glutamyl-tRNA => siroheme (module M00846):
(1) L-Glutamyl-tRNA(Glu) => (S)-4-Amino-5-oxopentanoate. Reaction R04109 (hemA), as in step 2 of module M00121.
(2) (S)-4-Amino-5-oxopentanoate => 5-Aminolevulinate. Reaction R02272 (hemL), as in step 3 of module M00121.
(3) 5-Aminolevulinate => Porphobilinogen. Reaction R00036 (hemB), as in step 4 of module M00121.
(4) Porphobilinogen => Hydroxymethylbilane. Reaction R00084 (hemC), as in step 5 of module M00121.
(5) Hydroxymethylbilane => Uroporphyrinogen III. Reaction R03165 (hemD, cobA-hemD, hemDX), as in step 6 of module M00121.
(6) Uroporphyrinogen III => Precorrin 2. Reaction R03194 (MET1, cysG, cobA, hemX, cobA-hemD, hemDX), as in step 1 of module M00924.
(7) Precorrin 2 => Sirohydrochlorin. Reaction R03947 (cysG, MET8, sirC), as in step 2 of module M00924.
(8) Sirohydrochlorin => Siroheme. Reaction R02864: Siroheme + 2 H+ <=> Fe2+ + Sirohydrochlorin [EC 4.99.1.4]. Catalysed by uroporphyrin-III C-methyltransferase / precorrin-2 dehydrogenase / sirohydrochlorin ferrochelatase (cysG, K02302); precorrin-2 dehydrogenase / sirohydrochlorin ferrochelatase (MET8, K02304); sirohydrochlorin ferrochelatase (sirB, K03794). Genes: budding yeast MET8; Arabidopsis SIRB; E. coli cysG.

Coenzyme F430 biosynthesis, sirohydrochlorin => coenzyme F430 (module M00836):
(1) Sirohydrochlorin => Nickel-sirohydrochlorin. Reaction R11626: Sirohydrochlorin + Nickel(2+) <=> Nickel-sirohydrochlorin + 2 H+ [EC 4.99.1.11]. Catalysed by sirohydrochlorin cobalto/nickelchelatase (cfbA, K22011).
(2) Nickel-sirohydrochlorin => Nickel-sirohydrochlorin a,c-diamide. Reaction R11627: Nickel-sirohydrochlorin + 2 ATP + 2 L-Glutamine + 2 H2O <=> Nickel-sirohydrochlorin a,c-diamide + 2 ADP + 2 L-Glutamate + 2 Orthophosphate [EC 6.3.5.12]. Catalysed by Ni-sirohydrochlorin a,c-diamide synthase (cfbB, K22012).
(3) Nickel-sirohydrochlorin a,c-diamide => 15,17(3)-Seco-F430-17(3)-acid. Reaction R11628: ATP + Nickel-sirohydrochlorin a,c-diamide + 3 Reduced acceptor + H2O <=> ADP + Orthophosphate + 15,17(3)-Seco-F430-17(3)-acid + 3 Acceptor [EC 6.3.3.7]. Catalysed by Ni-sirohydrochlorin a,c-diamide reductive cyclase subunit CfbC (cfbC, K21610); Ni-sirohydrochlorin a,c-diamide reductive cyclase subunit CfbD (cfbD, K21611).
(4) 15,17(3)-Seco-F430-17(3)-acid => Coenzyme F430. Reaction R11629: 15,17(3)-Seco-F430-17(3)-acid + ATP <=> Coenzyme F430 + ADP + Orthophosphate [EC 6.4.1.9]. Catalysed by coenzyme F430 synthetase (cfbE, K21612).

Heme biosynthesis, archaea, siroheme => heme (module M00847):
(1) Siroheme => 12,18-Didecarboxysiroheme. Reaction R12000: Siroheme <=> 12,18-Didecarboxysiroheme + 2 CO2 [EC 4.1.1.111]. Catalysed by siroheme decarboxylase (ahbAB, K22225).
(2) Reaction R12001: 12,18-Didecarboxysiroheme <=> Fe-coproporphyrin III. Catalysed by Fe-coproporphyrin III synthase (ahbC, K22226).
(3) Fe-coproporphyrin III => Heme. Reaction R12002: Fe-coproporphyrin III + 2 S-Adenosyl-L-methionine <=> Heme + 2 CO2 + 2 5'-Deoxyadenosine + 2 L-Methionine [EC 1.3.98.6]. Catalysed by AdoMet-dependent heme synthase (ahbD, K22227). Alternatively: Reaction R11522 (hemQ, chdC), as in step 9 of module M00926.

Further reactions:
* Uroporphyrinogen III <=> Uroporphyrin III. Reaction R03195: Uroporphyrinogen III + Acceptor <=> Uroporphyrin III + 6 H+ + Reduced acceptor. Non-enzymatic.
* Cob(II)yrinate a,c diamide => Cob(I)yrinate a,c diamide. Reaction R05218: 2 Cob(II)yrinate a,c diamide + Reduced FMN <=> 2 Cob(I)yrinate a,c diamide + FMN + 2 H+ [EC 1.16.8.-]. Catalysed by cob(II)yrinic acid a,c-diamide reductase (cobR, K13786).
* Cob(I)yrinate a,c diamide => Adenosyl cobyrinate a,c diamide. Reaction R05220: Cob(I)yrinate a,c diamide + ATP <=> Adenosyl cobyrinate a,c diamide + Triphosphate [EC 2.5.1.17]. Catalysed by cob(I)alamin adenosyltransferase (MMAB, pduO, K00798); cob(I)alamin adenosyltransferase (cobA, btuR, K19221). Genes: human MMAB; E. coli btuR.
* 5-Aminolevulinate <=> 4,5-Dioxopentanoate. Reaction R02271: 5-Aminolevulinate + Pyruvate <=> 4,5-Dioxopentanoate + L-Alanine [EC 2.6.1.43]. Enzyme: aminolevulinate transaminase.
* Hydroxymethylbilane => Uroporphyrinogen I. Reaction R03166: Hydroxymethylbilane <=> Uroporphyrinogen I + H2O. Non-enzymatic.
* Uroporphyrinogen I => Uroporphyrin I. Reaction R04971: Uroporphyrinogen I + Reduced acceptor <=> Uroporphyrin I + Acceptor + 6 H+.
* Uroporphyrinogen I => Coproporphyrinogen I. Reaction R04972: Uroporphyrinogen I <=> Coproporphyrinogen I + 4 CO2 [EC 4.1.1.37]. Catalysed by uroporphyrinogen decarboxylase (hemE, UROD, K01599). Genes: human UROD; budding yeast HEM12; Arabidopsis HEME2, HEME1; E. coli hemE.
* Coproporphyrinogen I => Coproporphyrin I. Reaction R04973: Coproporphyrinogen I + Acceptor <=> Coproporphyrin I + Reduced acceptor + 6 H+.
* Protoporphyrin => Magnesium protoporphyrin. Reaction R03877: ATP + Protoporphyrin + Magnesium cation + H2O <=> ADP + Orthophosphate + Magnesium protoporphyrin + 2 H+ [EC 6.6.1.1]. Catalysed by magnesium chelatase subunit H (chlH, bchH, K03403); magnesium chelatase subunit D (chlD, bchD, K03404); magnesium chelatase subunit I (chlI, bchI, K03405). Genes: Arabidopsis GUN5, ALB1, CHLI1, CHLI2.
* Magnesium protoporphyrin => Magnesium protoporphyrin monomethyl ester. Reaction R04237: S-Adenosyl-L-methionine + Magnesium protoporphyrin <=> S-Adenosyl-L-homocysteine + Magnesium protoporphyrin monomethyl ester [EC 2.1.1.11]. Catalysed by magnesium-protoporphyrin O-methyltransferase (bchM, chlM, K03428). Genes: Arabidopsis CHLM.
* Magnesium protoporphyrin monomethyl ester => 13(1)-Hydroxy-magnesium-protoporphyrin IX 13-monomethyl ester. Reaction R06265: Magnesium protoporphyrin monomethyl ester + NADPH + H+ + Oxygen <=> 13(1)-Hydroxy-magnesium-protoporphyrin IX 13-monomethyl ester + NADP+ + H2O [EC 1.14.13.81]. Catalysed by magnesium-protoporphyrin IX monomethyl ester (oxidative) cyclase (acsF, chlE, K04035). Genes: Arabidopsis CRD1.
* 13(1)-Hydroxy-magnesium-protoporphyrin IX 13-monomethyl ester => 13(1)-Oxo-magnesium-protoporphyrin IX 13-monomethyl ester. Reaction R06266: 13(1)-Hydroxy-magnesium-protoporphyrin IX 13-monomethyl ester + NADPH + H+ + Oxygen <=> 13(1)-Oxo-magnesium-protoporphyrin IX 13-monomethyl ester + NADP+ + 2 H2O [EC 1.14.13.81]. Catalysed by magnesium-protoporphyrin IX monomethyl ester (oxidative) cyclase (acsF, chlE, K04035). Genes: Arabidopsis CRD1.
* 13(1)-Oxo-magnesium-protoporphyrin IX 13-monomethyl ester => Divinylprotochlorophyllide. Reaction R06267: 13(1)-Oxo-magnesium-protoporphyrin IX 13-monomethyl ester + NADPH + H+ + Oxygen <=> Divinylprotochlorophyllide + NADP+ + 2 H2O [EC 1.14.13.81]. Catalysed by magnesium-protoporphyrin IX monomethyl ester (oxidative) cyclase (acsF, chlE, K04035). Genes: Arabidopsis CRD1.
* Divinylprotochlorophyllide => Protochlorophyllide. Reaction R06271: Divinylprotochlorophyllide + 2 H+ <=> Protochlorophyllide. Catalysed by divinyl protochlorophyllide a 8-vinyl-reductase (bchJ, K04036).
* Protochlorophyllide => Chlorophyllide. Reaction R03845: Chlorophyllide + NADP+ <=> Protochlorophyllide + NADPH + H+ [EC 1.3.1.33]. Catalysed by protochlorophyllide reductase (por, K00218). Genes: Arabidopsis POR_C, PORB, PORA.
* Chlorophyllide <=> Bacteriopheophytin. Reaction R04795: Phytyl diphosphate + Chlorophyllide <=> Bacteriopheophytin + Magnesium cation + Diphosphate.
* Chlorophyllide => Chlorophyll a. Reaction R06284: Chlorophyllide + Phytyl diphosphate <=> Chlorophyll a + Diphosphate [EC 2.5.1.62]. Catalysed by chlorophyll/bacteriochlorophyll a synthase (chlG, bchG, K04040). Genes: Arabidopsis G4.
